# References for The DUF3367 (DUF3367) Family (TC 9.B.144)

Pinilla, C.M.B., P. Stincone, and A. Brandelli. (2021). Proteomic analysis reveals differential responses of Listeria monocytogenes to free and nanoencapsulated nisin. Int J Food Microbiol 346: 109170. [Epub: Ahead of Print]